ferlin
Organism: Homo sapiens
Source: HGNC, functional category of intercellular communication
Parent category: intracellular intercellular related

Members (5):
DYSF, FER1L5, FER1L6, MYOF, OTOF